Glycine biosynthesis in Saccharolobus islandicus (strain M.14.25 / Kamchatka #1) (Sulfolobus islandicus)

Class: Amino-acid biosynthesis

Sub-pathway: glycine from L-serine
Step 1 of 1: Serine hydroxymethyltransferase, gene glyA (M1425_1583), UniProt C3MWN2, EC 2.1.2.-
  Cofactors: pyridoxal 5'-phosphate
  Location: Cytoplasm
  Function: Catalyzes the reversible interconversion of serine and glycine with a modified folate serving as the one-carbon carrier. Also exhibits a pteridine-independent aldolase activity toward beta-hydroxyamino acids, producing glycine and aldehydes, via a retro-aldol mechanism.
  Evidence for the pathway: by sequence model
